PCIF1 (PDX1 C-terminal inhibiting factor 1)
Signalling relations curated in SPIKE. Organism: Homo sapiens.

Interacts with: HDAC3 (IP) [PMID 17126328]